Relations of Homo sapiens TYSND1 in Comparative Toxicogenomics Database, through Pathway Commons
Gene-to-gene relations here were derived automatically, often by joining two papers through a shared chemical. They need not mean that one gene acts on the other.

TYSND1 has its expression controlled by NOG [PMID 27188386].
TYSND1 has its state changed by AQP7 [PMID 11972053, 32406909]; AQP9 [PMID 11972053, 19341753, 32406909]; AS3MT [PMID 28537708, 32406909]; CTSL [PMID 23968587, 32406909]; CXCL8 [PMID 25435355, 28238931]; GSTO1 [PMID 16930657, 32406909]; HSPA1A [PMID 25435355, 31730894]; PNP [PMID 12928150, 19248796, 32406909]; SLCO1B1 [PMID 16479312, 32406909].
TYSND1 is affected by Arsenic [PMID 25304211]; Copper [PMID 20971185]; FR900359 [PMID 37730182]; N(alpha)-methyl-L-tryptophan [PMID 31054353]; aristolochic acid A [PMID 33212167]; arsenite(3-) [PMID 32406909]; benzo[a]pyrene [PMID 25435355, 27901495]; butan-1-ol [PMID 29432896]; butanal [PMID 26079696]; cisplatin [PMID 27392435]; copper(II) sulfate [PMID 19549813]; cyclosporin A [PMID 25562108]; dorsomorphin [PMID 27188386]; doxorubicin [PMID 29803840]; iron dichloride [PMID 35984750]; ivermectin [PMID 32959892]; mercury dibromide [PMID 26272509, 27188386]; nickel atom [PMID 24768652, 25583101]; perfluorononanoic acid [PMID 25812627]; perfluorooctane-1-sulfonic acid [PMID 25812627]; perfluorooctanoic acid [PMID 25812627]; phenylmercury acetate [PMID 26272509, 27188386]; sodium arsenite [PMID 34032870]; sunitinib [PMID 31533062]; valproic acid [PMID 23179753, 25979313, 26272509, 27188386, 28001369].
TYSND1 is in a complex with G3BP1.